GK3 (Homo sapiens): relations recorded in Comparative Toxicogenomics Database
Gene-to-gene relations here were derived automatically, often by joining two papers through a shared chemical. They need not mean that one gene acts on the other.

GK3 has its expression controlled by PPARG [PMID 16197558].
GK3 is affected by aflatoxin B1 [PMID 27153756]; ciglitazone [PMID 16197558]; methyl methanesulfonate [PMID 23649840]; paracetamol [PMID 21420995].